Signal integration by mTORC1 coordinates nutrient input with biosynthetic output
Signal integration by mTORC1 coordinates nutrient input with biosynthetic output. Christian C. Dibble, et al. Nat Cell Biol. ;15(6):555-564. PMC3743096, F4

Sufficient glucose and oxygen levels are required for mTORC1 activation, and many sensing mechanisms have been identified. Glucose, glutamine, and oxygen are utilized for ATP production via glycolysis, the TCA cycle, and oxidative phosphorylation. Decreased availability of these nutrients can lower ATP levels, with a subsequent rise in AMP levels, conditions that stimulate the activation of AMPK. AMPK inhibits mTORC1 through activation of the TSC complex, which inhibits Rheb, and phosphorylation of Raptor within mTORC1. Glucose or oxygen deprivation, as well as other forms of energy stress, also stimulates the transcription of REDD1 through the action of either the HIF1, ATF4, or p53 transcription factors. REDD1 somehow cooperates with the TSC complex to inhibit Rheb and mTORC1. Through their sensing of AMP and oxygen, respectively, AMPK and the PHD proteins (in yellow) represent the only known direct sensors of cellular metabolic status within this network. In addition to energy stress, glucose and oxygen can also be sensed through ER homeostasis, as they are required for proper protein glycosylation and disulfide bond formation, respectively. Disrupting these processes results in activation of PERK and inhibition of eIF2a, which results in the selective translation of ATF4. Glucose starvation and energy stress also appear to signal to mTORC1 via the Rag GTPases, albeit through unknown mechanisms, and through a pathway involving the p38 and PRAK kinases leading to direct phosphorylation of Rheb. Severe states of ATP depletion inhibit the ability of the TTT-RUVBL1/2 complex to promote formation of functional mTORC1 dimers. Note: mTORC1 is depicted as a single unit at the lysosome for simplicity. Compounds such as 2-deoxyglucose (2-DG), AICAR, and the biguanides metformin and phenformin also have inputs into these different mechanisms of mTORC1 inhibition. Dashed lines denote unknown molecular mechanisms.

Text mining of the figure suggests these Homo sapiens genes: EIF2A, RHEB, VHL, ATF4, RUVBL1, RUVBL2
